TBX19
Organism: Homo sapiens
Identifier: O60806
Protein name: T-box transcription factor TBX19

Regulation collected from pathway and interaction resources:
AR (Androgen receptor) regulates transcription of TBX19 [HTRIdb; PMID 20610535]
FOXP3 (Forkhead box protein P3) regulates transcription of TBX19 [HTRIdb; PMID 20554955]
hsa-miR-122a;hsa-miR-122 targets the mRNA of TBX19 [miRTarBase; PMID 19296470]

Intercellular roles and location: intracellular
NetPath pathways: Corticotropin-releasing hormone (CRH)